dinaciclib
Type: synthetic organic

Targets:
1. cyclin dependent kinase 1 [CDK1] (inhibitor, inhibition; pIC50 8.5; human; PMID 24007471)
2. cyclin dependent kinase 2 [CDK2] (inhibitor, inhibition; pIC50 9.0; human; PMID 24007471)
3. cyclin dependent kinase 2 [CDK2] (inhibitor, inhibition; pIC50 8.7; human; PMID 30943029)
4. cyclin dependent kinase 5 [CDK5] (inhibitor, inhibition; pIC50 9.0; human; PMID 24007471)
5. cyclin dependent kinase 9 [CDK9] (inhibitor, inhibition; pIC50 8.4; human; PMID 24007471)